MNXR132556: reaction in the MetaNetX namespace

Reaction: alpha-N-Benzyloxycarbonyl-Ala-Ala-Ile-Arg-Arg + 4-nitroaniline = alpha-N-Benzyloxycarbonyl-Ala-Ala-Ile-Arg-Arg-4-nitroanilide + H2O
Not balanced or not checked.
EC numbers: 3.4.21

The same reaction in each source database:
- SABIO-RK 14029: H2O + alpha-N-Benzyloxycarbonyl-Ala-Ala-Ile-Arg-Arg-4-nitroanilide = 4-Nitroaniline + alpha-N-Benzyloxycarbonyl-Ala-Ala-Ile-Arg-Arg
